Pathway: phospholipid metabolism
Organism: Shewanella frigidimarina (strain NCIMB 400)

Class: Lipid metabolism

Member: Phosphate acyltransferase, gene plsX (Sfri_1496), UniProt Q084G8, EC 2.3.1.274
  a fatty acyl-[ACP] + phosphate = an acyl phosphate + holo-[ACP] [RHEA:42292]
  Location: Cytoplasm
  Function: Catalyzes the reversible formation of acyl-phosphate (acyl-PO(4)) from acyl-[acyl-carrier-protein] (acyl-ACP). This enzyme utilizes acyl-ACP as fatty acyl donor, but not acyl-CoA.
  Evidence for the pathway: by sequence model
